1D-myo-inositol (1,2,6) trisphosphate (cpd24653) in ModelSEED biochemistry

formula C6H9O15P3, charge -6, mass 420.0; SMILES O=P([O-])([O-])O[C@@H]1[C@H](OP(=O)([O-])[O-])[C@H](O)[C@@H](O)[C@H](O)[C@H]1OP(=O)([O-])[O-]; InChIKey GKDKOMAJZATYAY-UOTPTPDRSA-H

Synonyms: D-myo-inositol (1,2,6) trisphosphate; I(1,2,6)P3; Ins(1,2,6)P3

MetaCyc CPD-6744

Formed in:
- H2O + 1D-myo-inositol (1,2,5,6) tetrakisphosphate <=> Phosphate + 1D-myo-inositol (1,2,6) trisphosphate (rxn24268)
- H2O + 1D-myo-inositol (1,2,3,6) tetrakisphosphate <=> Phosphate + 1D-myo-inositol (1,2,6) trisphosphate (rxn24273)
Consumed in:
- H2O + 1D-myo-inositol (1,2,6) trisphosphate <=> Phosphate + 1D-myo-inositol (1,2) biphosphate (rxn24269)